RHEA:30827: UDP-2-acetamido-2,6-dideoxy-alpha-D-xylo-hex-4-ulose = UDP-2-acetamido-2,6-dideoxy-beta-L-arabino-hex-4-ulose

Participants:
- UDP-2-acetamido-2,6-dideoxy-alpha-D-xylo-hex-4-ulose [UDP-2-acetamido-2,6-dideoxy-α-D-xylo-hex-4-ulose(2−)]: CHEBI:62375; formula C17H23N3O16P2, charge -2; SMILES CC(=O)N[C@H]1[C@@H](OP(=O)([O-])OP(=O)([O-])OC[C@H]2O[C@@H](n3ccc(=O)[nH]c3=O)[C@H](O)[C@@H]2O)O[C@H](C)C(=O)[C@@H]1O
- UDP-2-acetamido-2,6-dideoxy-beta-L-arabino-hex-4-ulose [UDP-2-acetamido-2,6-dideoxy-β-L-arabino-hex-4-ulose(2−)]: CHEBI:60101; formula C17H23N3O16P2, charge -2; SMILES CC(=O)N[C@H]1[C@@H](OP(=O)([O-])OP(=O)([O-])OC[C@H]2O[C@@H](n3ccc(=O)[nH]c3=O)[C@H](O)[C@@H]2O)O[C@@H](C)C(=O)[C@@H]1O
Reaction SMILES (left to right): CC(=O)N[C@H]1[C@@H](OP(=O)([O-])OP(=O)([O-])OC[C@H]2O[C@@H](N3C=CC(=O)NC3=O)[C@H](O)[C@@H]2O)O[C@H](C)C(=O)[C@@H]1O>>CC(=O)N[C@H]1[C@@H](OP(=O)([O-])OP(=O)([O-])OC[C@H]2O[C@@H](N3C=CC(=O)NC3=O)[C@H](O)[C@@H]2O)O[C@@H](C)C(=O)[C@@H]1O
Status: approved, chemically balanced.

Enzymes curated in Swiss-Prot (1 proteins, 1 organisms):
- Pseudomonas aeruginosa: wbjB, UDP-N-acetylglucosamine 4,6-dehydratase (inverting) (Q9XC61; physiological direction left-to-right; experimental; PMID:15778500)

Literature: PMID:15778500
